Organism: Pseudoalteromonas translucida (strain TAC 125)

Sub-pathway: GMP from XMP (L-Gln route)
Step 1 of 1: GMP synthase [glutamine-hydrolyzing], gene guaA (PSHAa0649), UniProt Q3IHJ1, EC 6.3.5.2
  XMP + L-glutamine + ATP + H2O = GMP + L-glutamate + AMP + diphosphate + 2 H(+) [RHEA:11680]
  Evidence for the pathway: by sequence model

Pathway: GMP biosynthesis (purine metabolism) in Pseudoalteromonas translucida (strain TAC 125).
